Organism: Homo sapiens
Category: Metabolite Pathway / Metabolic

Description:
Amsacrine is a drug that is not metabolized by the human body as determined by current research and biotransformer analysis. Amsacrine passes through the liver and is then excreted from the body mainly through the kidney.

Proteins:
Solute carrier organic anion transporter family member 1B1 (SLCO1B1, Q9Y6L6)

Compounds and other labels in the diagram:
Amsacrine; Liver

References:
PMID 29126136, PMID 10358072, PMID 10601278, PMID 10644574

Pathway: Amsacrine Drug Metabolism (SMP0130920, PW132588)